Pathway: adenosylcobalamin biosynthesis
Organism: Pyrococcus abyssi (strain GE5 / Orsay)

Class: Cofactor biosynthesis

Member: Probable cobalamin biosynthesis protein CobD, gene cobD (PYRAB00470), UniProt Q9V2M8
  Location: Cell membrane; Multi-pass membrane protein
  Function: Converts cobyric acid to cobinamide by the addition of aminopropanol on the F carboxylic group.

Sub-pathway: adenosylcobalamin from cob(II)yrinate a,c-diamide
Step 7 of 7: Adenosylcobinamide-GDP ribazoletransferase, gene cobS (PYRAB00440), UniProt Q9V2N1, EC 2.7.8.26
  alpha-ribazole + adenosylcob(III)inamide-GDP = adenosylcob(III)alamin + GMP + H(+) [RHEA:16049]
  alpha-ribazole 5'-phosphate + adenosylcob(III)inamide-GDP = adenosylcob(III)alamin 5'-phosphate + GMP + H(+) [RHEA:23560]
  Cofactors: Mg(2+)
  Location: Cell membrane; Multi-pass membrane protein
  Evidence for the pathway: by sequence model
